One subsystem of iAF987, a genome-scale metabolic model of Geobacter metallireducens GS-15: 127 reactions and 78 genes.

reaction | equation | compartment | EC | gene rule | PMID
H+/Isovalerate symport (periplasm) | 3-Methylbutanoic acid [periplasm] + H+ [periplasm] → 3-Methylbutanoic acid [cytosol] + H+ [cytosol] | several | - | aplD [Gmet_3031] or aplA [Gmet_0739] or aplB [Gmet_3288] | -
Na+/Isovalerate symport (periplasm) | 3-Methylbutanoic acid [periplasm] + Sodium [periplasm] → 3-Methylbutanoic acid [cytosol] + Sodium [cytosol] | several | - | aplD [Gmet_3031] or aplA [Gmet_0739] or aplB [Gmet_3288] | -
4-hydroxybenzoaldehyde transport in via proton symport  (periplasm) | 4-Hydroxybenzaldehyde [periplasm] + H+ [periplasm] → 4-Hydroxybenzaldehyde [cytosol] + H+ [cytosol] | several | - | - | -
UHBZ1t LPAREN pp RPAREN | 4-Hydroxybenzoate [periplasm] + H+ [periplasm] → 4-Hydroxybenzoate [cytosol] + H+ [cytosol] | several | - | - | -
Arsenite transporter via sodium antiport (periplasm) | Arsenite [cytosol] + Sodium [periplasm] → Arsenite [periplasm] + Sodium [cytosol] | several | - | arsB [Gmet_0520] | -
D-alanyl-D-alanine (DalaDala) transport via ABC system (periplasm) | D-Alanyl-D-alanine [periplasm] + ATP [cytosol] + H2O [cytosol] → ADP [cytosol] + D-Alanyl-D-alanine [cytosol] + H+ [cytosol] + Phosphate [cytosol] | several | - | - | -
Butanol transport via proton symport (periplasm) | Butanol [periplasm] + H+ [periplasm] ⇌ Butanol [cytosol] + H+ [cytosol] | several | - | - | -
Butanesulfonate transport via ABC system (periplasm) | ATP [cytosol] + Butanesulfonate [periplasm] + H2O [cytosol] → ADP [cytosol] + Butanesulfonate [cytosol] + H+ [cytosol] + Phosphate [cytosol] | several | - | (Gmet_1901 and Gmet_1899 and Gmet_1900) or (Gmet_0996 and Gmet_0997 and Gmet_0998) | -
Butyrate transport via proton symport, reversible (periplasm) | Butyrate (n-C4:0) [periplasm] + H+ [periplasm] → Butyrate (n-C4:0) [cytosol] + H+ [cytosol] | several | - | aplD [Gmet_3031] or aplA [Gmet_0739] or aplB [Gmet_3288] | -
Butyrate transport via sodium symport (periplasm) | Butyrate (n-C4:0) [periplasm] + Sodium [periplasm] → Butyrate (n-C4:0) [cytosol] + Sodium [cytosol] | several | - | aplD [Gmet_3031] or aplA [Gmet_0739] or aplB [Gmet_3288] | -
Benzyl alcohol transport in via proton symport (periplasm) | Benzyl alcohol [periplasm] + H+ [periplasm] → Benzyl alcohol [cytosol] + H+ [cytosol] | several | - | - | -
Benzaldehyde transport in via proton symport (periplasm) | Benzaldehyde [periplasm] + H+ [periplasm] → Benzaldehyde [cytosol] + H+ [cytosol] | several | - | - | -
Benzoate transport in via proton symport (periplasm) | Benzoate [periplasm] + H+ [periplasm] → Benzoate [cytosol] + H+ [cytosol] | several | - | - | -
Chloride transport out via proton antiport (2:1) (periplasm) | 2 Chloride [periplasm] + H+ [cytosol] ⇌ 2 Chloride [cytosol] + H+ [periplasm] | several | - | Gmet_3470 | -
CO2 transporter via diffusion (periplasm) | CO2 [periplasm] ⇌ CO2 [cytosol] | several | - | - | -
P-cresol transport out via proton antiport (periplasm) | P-Cresol [cytosol] + H+ [periplasm] → P-Cresol [periplasm] + H+ [cytosol] | several | - | - | -
D-alanine transport in via proton symport (periplasm) | D-Alanine [periplasm] + H+ [periplasm] → D-Alanine [cytosol] + H+ [cytosol] | several | - | - | -
Ethanesulfonate transport via ABC system (periplasm) | ATP [cytosol] + Ethanesulfonate [periplasm] + H2O [cytosol] → ADP [cytosol] + Ethanesulfonate [cytosol] + H+ [cytosol] + Phosphate [cytosol] | several | - | (Gmet_0996 and Gmet_0997 and Gmet_0998) or (Gmet_1901 and Gmet_1899 and Gmet_1900) | -
Ethanol reversible transport via diffusion (periplasm) | Ethanol [periplasm] ⇌ Ethanol [cytosol] | several | - | - | -
Fatty-acid--CoA ligase (isobutanoate transport via vectoral Co-A coupling) | ATP [cytosol] + CoA [cytosol] + H+ [periplasm] + Isobutyrate [periplasm] → AMP [cytosol] + H+ [cytosol] + Isobutyryl-CoA [cytosol] + Diphosphate [cytosol] | several | - | Gmet_2020 | -
Fatty-acid--CoA ligase (butanoate transport via vectoral Co-A coupling) | ATP [cytosol] + Butyrate (n-C4:0) [periplasm] + CoA [cytosol] + H+ [periplasm] → AMP [cytosol] + Butanoyl-CoA [cytosol] + H+ [cytosol] + Diphosphate [cytosol] | several | - | Gmet_2020 | -
Fatty-acid--CoA ligase (isovalerate transport via vectoral Co-A coupling) | 3-Methylbutanoic acid [periplasm] + ATP [cytosol] + CoA [cytosol] + H+ [periplasm] → AMP [cytosol] + H+ [cytosol] + Isovaleryl-CoA [cytosol] + Diphosphate [cytosol] | several | - | Gmet_2020 | -
Fatty-acid--CoA ligase (pentanoate / valerate transport via vectoral Co-A coupling) | ATP [cytosol] + CoA [cytosol] + H+ [periplasm] + Pentanoate [periplasm] → AMP [cytosol] + H+ [cytosol] + Diphosphate [cytosol] + Pentanoyl-CoA [cytosol] | several | - | Gmet_2020 | -
Iron (III) transport via ABC system (GTP) (periplasm) | Iron (Fe3+) [periplasm] + GTP [cytosol] + H2O [cytosol] → Iron (Fe3+) [cytosol] + GDP [cytosol] + H+ [cytosol] + Phosphate [cytosol] | several | - | feoB [Gmet_2444] | -
2-oxobutanoate transport out via proton symport (periplasm) | 2-Oxobutanoate [cytosol] + H+ [cytosol] → 2-Oxobutanoate [periplasm] + H+ [periplasm] | several | - | - | -
D-glucuronate transport via proton symport, reversible (periplasm) | D-Glucuronate [periplasm] + H+ [periplasm] → D-Glucuronate [cytosol] + H+ [cytosol] | several | - | Gmet_3221 | -
Glycerol transport via diffusion (extracellular to periplasm) | Glycerol [extracellular space] ⇌ Glycerol [periplasm] | several | - | Gmet_1832 or Gmet_2727 | -
Glycerol transport via channel (periplasm) | Glycerol [cytosol] ⇌ Glycerol [periplasm] | several | - | - | -
D-galacturonate transport via proton symport, reversible (periplasm) | D-Galacturonate [periplasm] + H+ [periplasm] → D-Galacturonate [cytosol] + H+ [cytosol] | several | - | Gmet_3221 | -
Guanine transport in via proton symport (periplasm) | Guanine [periplasm] + H+ [periplasm] → Guanine [cytosol] + H+ [cytosol] | several | - | pbuG [Gmet_2715] | -
H2O transport via diffusion (periplasm) | H2O [periplasm] ⇌ H2O [cytosol] | several | - | - | -
Hydrogen transport diffusion (periplasm) | Hydrogen [periplasm] ⇌ Hydrogen [cytosol] | several | - | - | -
Isethionate transport via ABC system (periplasm) | ATP [cytosol] + H2O [cytosol] + Isethionic acid [periplasm] → ADP [cytosol] + H+ [cytosol] + Isethionic acid [cytosol] + Phosphate [cytosol] | several | - | (Gmet_0996 and Gmet_0997 and Gmet_0998) or (Gmet_1901 and Gmet_1899 and Gmet_1900) | -
L-cysteate transport via ABC system (periplasm) | L-Cysteate [periplasm] + ATP [cytosol] + H2O [cytosol] → L-Cysteate [cytosol] + ADP [cytosol] + H+ [cytosol] + Phosphate [cytosol] | several | - | (Gmet_1901 and Gmet_1899 and Gmet_1900) or (Gmet_0996 and Gmet_0997 and Gmet_0998) | -
Methanol reversible transport via diffusion (periplasm) | Methanol [periplasm] ⇌ Methanol [cytosol] | several | - | - | -
L-leucine transport via ABC system (periplasm) | ATP [cytosol] + H2O [cytosol] + L-Leucine [periplasm] → ADP [cytosol] + H+ [cytosol] + L-Leucine [cytosol] + Phosphate [cytosol] | several | - | livF [Gmet_1819] and livG [Gmet_1820] and livM [Gmet_1821] and livH [Gmet_1822] and livK [Gmet_1823] | -
Magnesium (Mg+2) ABC transporter (ubtake, periplasm) | ATP [cytosol] + H2O [cytosol] + Magnesium [periplasm] → ADP [cytosol] + H+ [cytosol] + Magnesium [cytosol] + Phosphate [cytosol] | several | 3.6.3.2 | Gmet_1614 | -
Magnesium transport in via proton symport (periplasm) | H+ [periplasm] + Magnesium [periplasm] ⇌ H+ [cytosol] + Magnesium [cytosol] | several | - | corA-1 [Gmet_1189] or corA-2 [Gmet_0134] | -
L-lysine transport out via proton antiport (cytoplasm to periplasm) | H+ [periplasm] + L-Lysine [cytosol] → H+ [cytosol] + L-Lysine [periplasm] | several | - | Gmet_0798 | -
Molybdate transport via ABC system (periplasm) | ATP [cytosol] + H2O [cytosol] + Molybdate [periplasm] → ADP [cytosol] + H+ [cytosol] + Molybdate [cytosol] + Phosphate [cytosol] | several | 3.6.3.29 | (cysA [Gmet_1903] and cysP [Gmet_1906] and cysU [Gmet_1905] and cysW [Gmet_1904]) or (modA [Gmet_0512] and modB [Gmet_0513] and modC [Gmet_0514]) | -
Manganese Mn2 transport via ABC system periplasm | ATP [cytosol] + H2O [cytosol] + Manganese [periplasm] → ADP [cytosol] + H+ [cytosol] + Manganese [cytosol] + Phosphate [cytosol] | several | 3.6.3.35 | acdA [Gmet_0491] and Gmet_0493 and Gmet_0492 | -
Methanesulfonate transport via ABC system (periplasm) | ATP [cytosol] + H2O [cytosol] + Methanesulfonate [periplasm] → ADP [cytosol] + H+ [cytosol] + Methanesulfonate [cytosol] + Phosphate [cytosol] | several | - | (Gmet_0996 and Gmet_0997 and Gmet_0998) or (Gmet_1901 and Gmet_1899 and Gmet_1900) | -
Nitrogen exchange, diffusion (periplasm) | Nitrogen [periplasm] ⇌ Nitrogen [cytosol] | several | - | - | -
Nitrate transport in via proton symport (periplasm) | H+ [periplasm] + Nitrate [periplasm] → H+ [cytosol] + Nitrate [cytosol] | several | - | narK [Gmet_0333] | -
Nitrate transport in via nitrite antiport (periplasm) | Nitrite [cytosol] + Nitrate [periplasm] → Nitrite [periplasm] + Nitrate [cytosol] | several | - | narT [Gmet_0334] | -
Sodium proton antiporter (H:NA is 2) (periplasm) | 2 H+ [periplasm] + Sodium [cytosol] → 2 H+ [cytosol] + Sodium [periplasm] | several | - | Gmet_1089 | -
Hypoxanthine transport in via proton symport (periplasm) | H+ [periplasm] + Hypoxanthine [periplasm] → H+ [cytosol] + Hypoxanthine [cytosol] | several | - | pbuG [Gmet_2715] | -
Phosphatidate transport via ABC system (n-C12:0, periplasm) | ATP [cytosol] + H2O [cytosol] + 1,2-didodecanoyl-sn-glycerol 3-phosphate [cytosol] → ADP [cytosol] + H+ [cytosol] + 1,2-didodecanoyl-sn-glycerol 3-phosphate [periplasm] + Phosphate [cytosol] | several | - | msbA [Gmet_2349] | -
Phosphatidate transport via ABC system (n-C14:0, periplasm) | ATP [cytosol] + H2O [cytosol] + 1,2-ditetradecanoyl-sn-glycerol 3-phosphate [cytosol] → ADP [cytosol] + H+ [cytosol] + 1,2-ditetradecanoyl-sn-glycerol 3-phosphate [periplasm] + Phosphate [cytosol] | several | - | msbA [Gmet_2349] | -
Phosphatidate transport via ABC system (n-C14:1, periplasm) | ATP [cytosol] + H2O [cytosol] + 1,2-ditetradec-7-enoyl-sn-glycerol 3-phosphate [cytosol] → ADP [cytosol] + H+ [cytosol] + 1,2-ditetradec-7-enoyl-sn-glycerol 3-phosphate [periplasm] + Phosphate [cytosol] | several | - | msbA [Gmet_2349] | -
Phosphatidate transport via ABC system (n-C16:0, periplasm) | ATP [cytosol] + H2O [cytosol] + 1,2-dihexadecanoyl-sn-glycerol 3-phosphate [cytosol] → ADP [cytosol] + H+ [cytosol] + 1,2-dihexadecanoyl-sn-glycerol 3-phosphate [periplasm] + Phosphate [cytosol] | several | - | msbA [Gmet_2349] | -
Phosphatidate transport via ABC system (n-C16:1, periplasm) | ATP [cytosol] + H2O [cytosol] + 1,2-dihexadec-9-enoyl-sn-glycerol 3-phosphate [cytosol] → ADP [cytosol] + H+ [cytosol] + 1,2-dihexadec-9-enoyl-sn-glycerol 3-phosphate [periplasm] + Phosphate [cytosol] | several | - | msbA [Gmet_2349] | -
Phosphatidylglycerophosphate transport via ABC system (n-C12:0, periplasm) | ATP [cytosol] + H2O [cytosol] + Phosphatidylglycerophosphate (didodecanoyl, n-C12:0) [cytosol] → ADP [cytosol] + H+ [cytosol] + Phosphatidylglycerophosphate (didodecanoyl, n-C12:0) [periplasm] + Phosphate [cytosol] | several | - | msbA [Gmet_2349] | -
Phosphatidylglycerophosphate transport via ABC system (n-C14:0, periplasm) | ATP [cytosol] + H2O [cytosol] + Phosphatidylglycerophosphate (ditetradecanoyl, n-C14:0) [cytosol] → ADP [cytosol] + H+ [cytosol] + Phosphatidylglycerophosphate (ditetradecanoyl, n-C14:0) [periplasm] + Phosphate [cytosol] | several | - | msbA [Gmet_2349] | -
Phosphatidylglycerophosphate transport via ABC system (n-C14:1, periplasm) | ATP [cytosol] + H2O [cytosol] + Phosphatidylglycerophosphate (ditetradec-7-enoyl, n-C14:1) [cytosol] → ADP [cytosol] + H+ [cytosol] + Phosphatidylglycerophosphate (ditetradec-7-enoyl, n-C14:1) [periplasm] + Phosphate [cytosol] | several | - | msbA [Gmet_2349] | -
Phosphatidate transport via ABC system (n-C18:0, periplasm) | ATP [cytosol] + H2O [cytosol] + 1,2-dioctadecanoyl-sn-glycerol 3-phosphate [cytosol] → ADP [cytosol] + H+ [cytosol] + 1,2-dioctadecanoyl-sn-glycerol 3-phosphate [periplasm] + Phosphate [cytosol] | several | - | msbA [Gmet_2349] | -
Phosphatidate transport via ABC system (n-C18:1, periplasm) | ATP [cytosol] + H2O [cytosol] + 1,2-dioctadec-11-enoyl-sn-glycerol 3-phosphate [cytosol] → ADP [cytosol] + H+ [cytosol] + 1,2-dioctadec-11-enoyl-sn-glycerol 3-phosphate [periplasm] + Phosphate [cytosol] | several | - | msbA [Gmet_2349] | -
Phosphatidylglycerophosphate transport via ABC system (n-C16:0, periplasm) | ATP [cytosol] + H2O [cytosol] + Phosphatidylglycerophosphate (dihexadecanoyl, n-C16:0) [cytosol] → ADP [cytosol] + H+ [cytosol] + Phosphatidylglycerophosphate (dihexadecanoyl, n-C16:0) [periplasm] + Phosphate [cytosol] | several | - | msbA [Gmet_2349] | -
Phosphatidylglycerophosphate transport via ABC system (n-C16:1, periplasm) | ATP [cytosol] + H2O [cytosol] + Phosphatidylglycerophosphate (dihexadec-9-enoyl, n-C16:1) [cytosol] → ADP [cytosol] + H+ [cytosol] + Phosphatidylglycerophosphate (dihexadec-9-enoyl, n-C16:1) [periplasm] + Phosphate [cytosol] | several | - | msbA [Gmet_2349] | -
Phosphatidylglycerophosphate transport via ABC system (n-C18:0, periplasm) | ATP [cytosol] + H2O [cytosol] + Phosphatidylglycerophosphate (dioctadecanoyl, n-C18:0) [cytosol] → ADP [cytosol] + H+ [cytosol] + Phosphatidylglycerophosphate (dioctadecanoyl, n-C18:0) [periplasm] + Phosphate [cytosol] | several | - | msbA [Gmet_2349] | -
Phosphatidylglycerophosphate transport via ABC system (n-C18:1, periplasm) | ATP [cytosol] + H2O [cytosol] + Phosphatidylglycerophosphate (dioctadec-11-enoyl, n-C18:1) [cytosol] → ADP [cytosol] + H+ [cytosol] + Phosphatidylglycerophosphate (dioctadec-11-enoyl, n-C18:1) [periplasm] + Phosphate [cytosol] | several | - | msbA [Gmet_2349] | -
Phosphatidylethanolamine transport via ABC system (n-C12:0, periplasm) | ATP [cytosol] + H2O [cytosol] + Phosphatidylethanolamine (didodecanoyl, n-C12:0) [cytosol] → ADP [cytosol] + H+ [cytosol] + Phosphatidylethanolamine (didodecanoyl, n-C12:0) [periplasm] + Phosphate [cytosol] | several | - | msbA [Gmet_2349] | -
Phosphatidylethanolamine transport via ABC system (n-C14:0, periplasm) | ATP [cytosol] + H2O [cytosol] + Phosphatidylethanolamine (ditetradecanoyl, n-C14:0) [cytosol] → ADP [cytosol] + H+ [cytosol] + Phosphatidylethanolamine (ditetradecanoyl, n-C14:0) [periplasm] + Phosphate [cytosol] | several | - | msbA [Gmet_2349] | -
Phosphatidylethanolamine transport via ABC system (n-C14:1, periplasm) | ATP [cytosol] + H2O [cytosol] + Phosphatidylethanolamine (ditetradec-7-enoyl, n-C14:1) [cytosol] → ADP [cytosol] + H+ [cytosol] + Phosphatidylethanolamine (ditetradec-7-enoyl, n-C14:1) [periplasm] + Phosphate [cytosol] | several | - | msbA [Gmet_2349] | -
Phosphatidylethanolamine transport via ABC system (n-C16:0, periplasm) | ATP [cytosol] + H2O [cytosol] + Phosphatidylethanolamine (dihexadecanoyl, n-C16:0) [cytosol] → ADP [cytosol] + H+ [cytosol] + Phosphatidylethanolamine (dihexadecanoyl, n-C16:0) [periplasm] + Phosphate [cytosol] | several | - | msbA [Gmet_2349] | -
Phosphatidylethanolamine transport via ABC system (n-C16:1, periplasm) | ATP [cytosol] + H2O [cytosol] + Phosphatidylethanolamine (dihexadec-9enoyl, n-C16:1) [cytosol] → ADP [cytosol] + H+ [cytosol] + Phosphatidylethanolamine (dihexadec-9enoyl, n-C16:1) [periplasm] + Phosphate [cytosol] | several | - | msbA [Gmet_2349] | -
Phosphatidylethanolamine transport via ABC system (n-C18:0, periplasm) | ATP [cytosol] + H2O [cytosol] + Phosphatidylethanolamine (dioctadecanoyl, n-C18:0) [cytosol] → ADP [cytosol] + H+ [cytosol] + Phosphatidylethanolamine (dioctadecanoyl, n-C18:0) [periplasm] + Phosphate [cytosol] | several | - | msbA [Gmet_2349] | -
Phosphatidylethanolamine transport via ABC system (n-C18:1, periplasm) | ATP [cytosol] + H2O [cytosol] + Phosphatidylethanolamine (dioctadec-11-enoyl, n-C18:1) [cytosol] → ADP [cytosol] + H+ [cytosol] + Phosphatidylethanolamine (dioctadec-11-enoyl, n-C18:1) [periplasm] + Phosphate [cytosol] | several | - | msbA [Gmet_2349] | -
Phenol transport in via proton symport (periplasm) | H+ [periplasm] + Phenol [periplasm] → H+ [cytosol] + Phenol [cytosol] | several | - | - | -
Phosphatidylglycerol transport via ABC system (n-C12:0, periplasm) | ATP [cytosol] + H2O [cytosol] + Phosphatidylglycerol (didodecanoyl, n-C12:0) [cytosol] → ADP [cytosol] + H+ [cytosol] + Phosphatidylglycerol (didodecanoyl, n-C12:0) [periplasm] + Phosphate [cytosol] | several | - | msbA [Gmet_2349] | -
Phosphatidylglycerol transport via ABC system (n-C14:0, periplasm) | ATP [cytosol] + H2O [cytosol] + Phosphatidylglycerol (ditetradecanoyl, n-C14:0) [cytosol] → ADP [cytosol] + H+ [cytosol] + Phosphatidylglycerol (ditetradecanoyl, n-C14:0) [periplasm] + Phosphate [cytosol] | several | - | msbA [Gmet_2349] | -
Phosphatidylglycerol transport via ABC system (n-C14:1, periplasm) | ATP [cytosol] + H2O [cytosol] + Phosphatidylglycerol (ditetradec-7-enoyl, n-C14:1) [cytosol] → ADP [cytosol] + H+ [cytosol] + Phosphatidylglycerol (ditetradec-7-enoyl, n-C14:1) [periplasm] + Phosphate [cytosol] | several | - | msbA [Gmet_2349] | -
Phosphatidylglycerol transport via ABC system (n-C16:0, periplasm) | ATP [cytosol] + H2O [cytosol] + Phosphatidylglycerol (dihexadecanoyl, n-C16:0) [cytosol] → ADP [cytosol] + H+ [cytosol] + Phosphatidylglycerol (dihexadecanoyl, n-C16:0) [periplasm] + Phosphate [cytosol] | several | - | msbA [Gmet_2349] | -
Phosphatidylglycerol transport via ABC system (n-C16:1, periplasm) | ATP [cytosol] + H2O [cytosol] + Phosphatidylglycerol (dihexadec-9-enoyl, n-C16:1) [cytosol] → ADP [cytosol] + H+ [cytosol] + Phosphatidylglycerol (dihexadec-9-enoyl, n-C16:1) [periplasm] + Phosphate [cytosol] | several | - | msbA [Gmet_2349] | -
Phosphatidylglycerol transport via ABC system (n-C18:0, periplasm) | ATP [cytosol] + H2O [cytosol] + Phosphatidylglycerol (dioctadecanoyl, n-C18:0) [cytosol] → ADP [cytosol] + H+ [cytosol] + Phosphatidylglycerol (dioctadecanoyl, n-C18:0) [periplasm] + Phosphate [cytosol] | several | - | msbA [Gmet_2349] | -
Phosphatidylglycerol transport via ABC system (n-C18:1, periplasm) | ATP [cytosol] + H2O [cytosol] + Phosphatidylglycerol (dioctadec-11-enoyl, n-C18:1) [cytosol] → ADP [cytosol] + H+ [cytosol] + Phosphatidylglycerol (dioctadec-11-enoyl, n-C18:1) [periplasm] + Phosphate [cytosol] | several | - | msbA [Gmet_2349] | -
Phosphate reversible transport via symport (periplasm) | H+ [periplasm] + Phosphate [periplasm] ⇌ H+ [cytosol] + Phosphate [cytosol] | several | - | Gmet_3131 | -
Phosphate transport in via three Na+ symporter (periplasm) | 3 Sodium [periplasm] + Phosphate [periplasm] → 3 Sodium [cytosol] + Phosphate [cytosol] | several | - | Gmet_1829 | -
Phosphate transport via ABC system (uptake, periplasm) | ATP [cytosol] + H2O [cytosol] + Phosphate [periplasm] → ADP [cytosol] + H+ [cytosol] + 2 Phosphate [cytosol] | several | 3.6.3.27 | pstA [Gmet_2703] and pstB [Gmet_2704] and pstC [Gmet_2702] and pstS [Gmet_2701] | -
Inorganic diphosphatase (one proton translocation) (periplasm) | H2O [cytosol] + Diphosphate [cytosol] → H+ [periplasm] + 2 Phosphate [cytosol] | several | 3.6.1.1 | hppA [Gmet_3239] | -
H+/Propionate symporter (periplasm) | H+ [periplasm] + Propionate (n-C3:0) [periplasm] → H+ [cytosol] + Propionate (n-C3:0) [cytosol] | several | - | aplD [Gmet_3031] or aplA [Gmet_0739] or aplB [Gmet_3288] | -
Na+/Propionate symporter (periplasm) | Sodium [periplasm] + Propionate (n-C3:0) [periplasm] → Sodium [cytosol] + Propionate (n-C3:0) [cytosol] | several | - | aplD [Gmet_3031] or aplA [Gmet_0739] or aplB [Gmet_3288] | -
Propanol transport in via proton symport (periplasm) | H+ [periplasm] + 1-Propanol [periplasm] → H+ [cytosol] + 1-Propanol [cytosol] | several | - | - | -
L-isoleucine transport via ABC system (periplasm) | ATP [cytosol] + H2O [cytosol] + L-Isoleucine [periplasm] → ADP [cytosol] + H+ [cytosol] + L-Isoleucine [cytosol] + Phosphate [cytosol] | several | - | livF [Gmet_1819] and livG [Gmet_1820] and livM [Gmet_1821] and livH [Gmet_1822] and livK [Gmet_1823] | -
Phosphatidylserine transport via ABC system (n-C12:0, periplasm) | ATP [cytosol] + H2O [cytosol] + Phosphatidylserine (didodecanoyl, n-C12:0) [cytosol] → ADP [cytosol] + H+ [cytosol] + Phosphate [cytosol] + Phosphatidylserine (didodecanoyl, n-C12:0) [periplasm] | several | - | msbA [Gmet_2349] | -
Phosphatidylserine transport via ABC system (n-C14:0, periplasm) | ATP [cytosol] + H2O [cytosol] + Phosphatidylserine (ditetradecanoyl, n-C14:0) [cytosol] → ADP [cytosol] + H+ [cytosol] + Phosphate [cytosol] + Phosphatidylserine (ditetradecanoyl, n-C14:0) [periplasm] | several | - | msbA [Gmet_2349] | -
Phosphatidylserine transport via ABC system (n-C14:1, periplasm) | ATP [cytosol] + H2O [cytosol] + Phosphatidylserine (ditetradec-7-enoyl, n-C14:1) [cytosol] → ADP [cytosol] + H+ [cytosol] + Phosphate [cytosol] + Phosphatidylserine (ditetradec-7-enoyl, n-C14:1) [periplasm] | several | - | msbA [Gmet_2349] | -
Phosphatidylserine transport via ABC system (n-C16:0, periplasm) | ATP [cytosol] + H2O [cytosol] + Phosphatidylserine (dihexadecanoyl, n-C16:0) [cytosol] → ADP [cytosol] + H+ [cytosol] + Phosphate [cytosol] + Phosphatidylserine (dihexadecanoyl, n-C16:0) [periplasm] | several | - | msbA [Gmet_2349] | -
Phosphatidylserine transport via ABC system (n-C16:1, periplasm) | ATP [cytosol] + H2O [cytosol] + Phosphatidylserine (dihexadec-9-enoyl, n-C16:1) [cytosol] → ADP [cytosol] + H+ [cytosol] + Phosphate [cytosol] + Phosphatidylserine (dihexadec-9-enoyl, n-C16:1) [periplasm] | several | - | msbA [Gmet_2349] | -
Phosphatidylserine transport via ABC system (n-C18:0, periplasm) | ATP [cytosol] + H2O [cytosol] + Phosphatidylserine (dioctadecanoyl, n-C18:0) [cytosol] → ADP [cytosol] + H+ [cytosol] + Phosphate [cytosol] + Phosphatidylserine (dioctadecanoyl, n-C18:0) [periplasm] | several | - | msbA [Gmet_2349] | -
Phosphatidylserine transport via ABC system (n-C18:1, periplasm) | ATP [cytosol] + H2O [cytosol] + Phosphatidylserine (dioctadec-11-enoyl, n-C18:1) [cytosol] → ADP [cytosol] + H+ [cytosol] + Phosphate [cytosol] + Phosphatidylserine (dioctadec-11-enoyl, n-C18:1) [periplasm] | several | - | msbA [Gmet_2349] | -
Sulfite transport via ABC system (periplasm) | ATP [cytosol] + H2O [cytosol] + Sulfite [periplasm] → ADP [cytosol] + H+ [cytosol] + Phosphate [cytosol] + Sulfite [cytosol] | several | - | cysA [Gmet_1903] and cysP [Gmet_1906] and cysU [Gmet_1905] and cysW [Gmet_1904] | -
Sulfoacetate transport via ABC system (periplasm) | ATP [cytosol] + H2O [cytosol] + Sulfoacetate [periplasm] → ADP [cytosol] + H+ [cytosol] + Phosphate [cytosol] + Sulfoacetate [cytosol] | several | - | (Gmet_0996 and Gmet_0997 and Gmet_0998) or (Gmet_1901 and Gmet_1899 and Gmet_1900) | -
Sulfate transport via ABC system (periplasm) | ATP [cytosol] + H2O [cytosol] + Sulfate [periplasm] → ADP [cytosol] + H+ [cytosol] + Phosphate [cytosol] + Sulfate [cytosol] | several | 3.6.3.25 | cysA [Gmet_1903] and cysP [Gmet_1906] and cysU [Gmet_1905] and cysW [Gmet_1904] | -
Pyruvate reversible transport via proton symport (periplasm) | H+ [periplasm] + Pyruvate [periplasm] → H+ [cytosol] + Pyruvate [cytosol] | several | - | aplD [Gmet_3031] or aplA [Gmet_0739] or aplB [Gmet_3288] | -
Pyruvate transport via sodium symport | Sodium [periplasm] + Pyruvate [periplasm] → Sodium [cytosol] + Pyruvate [cytosol] | several | - | aplD [Gmet_3031] or aplA [Gmet_0739] or aplB [Gmet_3288] | -
Taurine transport via ABC system (periplasm) | ATP [cytosol] + H2O [cytosol] + Taurine [periplasm] → ADP [cytosol] + H+ [cytosol] + Phosphate [cytosol] + Taurine [cytosol] | several | 3.6.3.36 | (Gmet_0996 and Gmet_0997 and Gmet_0998) or (Gmet_1901 and Gmet_1899 and Gmet_1900) | -
L-valine transport via ABC system (periplasm) | ATP [cytosol] + H2O [cytosol] + L-Valine [periplasm] → ADP [cytosol] + H+ [cytosol] + Phosphate [cytosol] + L-Valine [cytosol] | several | - | livF [Gmet_1819] and livG [Gmet_1820] and livM [Gmet_1821] and livH [Gmet_1822] and livK [Gmet_1823] | -
Toluene transport in via proton symport | H+ [periplasm] + Toluene [periplasm] → H+ [cytosol] + Toluene [cytosol] | several | - | - | -
Thiosulfate transport via ABC system (periplasm) | ATP [cytosol] + H2O [cytosol] + Thiosulfate [periplasm] → ADP [cytosol] + H+ [cytosol] + Phosphate [cytosol] + Thiosulfate [cytosol] | several | 3.6.3.25 | cysA [Gmet_1903] and cysP [Gmet_1906] and cysU [Gmet_1905] and cysW [Gmet_1904] | -
Tungstate transport via ABC system (periplasm) | ATP [cytosol] + H2O [cytosol] + Tungstate [periplasm] → ADP [cytosol] + H+ [cytosol] + Phosphate [cytosol] + Tungstate [cytosol] | several | 3.6.3.55 | (cysA [Gmet_1903] and cysP [Gmet_1906] and cysU [Gmet_1905] and cysW [Gmet_1904]) or (modA [Gmet_0512] and modB [Gmet_0513] and modC [Gmet_0514]) or (tupA [Gmet_1041] and tupB [Gmet_1040] and tupC [Gmet_1039]) | -
Acetate transport out via proton symport (periplasm) | Acetate [cytosol] + H+ [cytosol] → Acetate [periplasm] + H+ [periplasm] | several | - | - | -
Acetate reversible transport via proton symport (periplasm) | Acetate [periplasm] + H+ [periplasm] → Acetate [cytosol] + H+ [cytosol] | several | - | aplD [Gmet_3031] or aplA [Gmet_0739] or aplB [Gmet_3288] | -
Na+/Acetate symport (periplasm) | Acetate [periplasm] + Sodium [periplasm] → Acetate [cytosol] + Sodium [cytosol] | several | - | aplD [Gmet_3031] or aplA [Gmet_0739] or aplB [Gmet_3288] | -
Arsenate reversible transport via symport (periplasm) | Arsenate [periplasm] + H+ [periplasm] ⇌ Arsenate [cytosol] + H+ [cytosol] | several | - | Gmet_3131 | -
Arsenate transporter via sodium antiport (periplasm) | Arsenate [cytosol] + Sodium [periplasm] → Arsenate [periplasm] + Sodium [cytosol] | several | - | arsB [Gmet_0520] | -
Calcium transport via ABC system (periplasm) | ATP [cytosol] + Calcium [cytosol] + H2O [cytosol] → ADP [cytosol] + Calcium [periplasm] + H+ [cytosol] + Phosphate [cytosol] | several | 3.6.3.8 | - | -
Calcium transport via ABC system (periplasm) | ATP [cytosol] + Calcium [periplasm] + H2O [cytosol] → ADP [cytosol] + Calcium [cytosol] + H+ [cytosol] + Phosphate [cytosol] | several | 3.6.3.8 | Gmet_3497 | -
Cadmium (Cd+2) transport out via proton antiport (periplasm) | Cadmium [cytosol] + H+ [periplasm] + Potassium [periplasm] → Cadmium [periplasm] + H+ [cytosol] + Potassium [cytosol] | several | - | ((Gmet_3507 and Gmet_3508 and Gmet_3509) and dmeF [Gmet_3071]) or ((Gmet_3507 and Gmet_3508 and Gmet_3509) and fieF [Gmet_0858]) or ((Gmet_1547 and Gmet_1548 and Gmet_1549) and fieF [Gmet_0858]) or ((Gmet_1547 and Gmet_1548 and Gmet_1549) and dmeF [Gmet_3071]) | -
Potassium transport out via proton antiport (periplasm) | H+ [periplasm] + Potassium [cytosol] → H+ [cytosol] + Potassium [periplasm] | several | - | Gmet_1105 | -
Cobalt transport out via proton antiporter (periplasm) | Co2+ [cytosol] + H+ [periplasm] + Potassium [periplasm] → Co2+ [periplasm] + H+ [cytosol] + Potassium [cytosol] | several | - | ((Gmet_3507 and Gmet_3508 and Gmet_3509) and dmeF [Gmet_3071]) or ((Gmet_3507 and Gmet_3508 and Gmet_3509) and fieF [Gmet_0858]) or ((Gmet_1547 and Gmet_1548 and Gmet_1549) and fieF [Gmet_0858]) or ((Gmet_1547 and Gmet_1548 and Gmet_1549) and dmeF [Gmet_3071]) | -
Cobalt II transport via ABC system periplasm I | ATP [cytosol] + Co2+ [periplasm] + H2O [cytosol] → ADP [cytosol] + Co2+ [cytosol] + H+ [cytosol] + Phosphate [cytosol] | several | - | cbiM [Gmet_0472] and cbiN [Gmet_0473] and cbiO [Gmet_0475] and cbiQ [Gmet_0474] | -
Ammonium transport out via K+ antiport (periplasm) | Potassium [cytosol] + Ammonium [periplasm] → Potassium [periplasm] + Ammonium [cytosol] | several | - | amtB [Gmet_0695] or Gmet_1738 | -
Iron(II) transport out via antiport (periplasm) | Fe2+ [cytosol] + H+ [periplasm] + Potassium [periplasm] → Fe2+ [periplasm] + H+ [cytosol] + Potassium [cytosol] | several | - | ((Gmet_3507 and Gmet_3508 and Gmet_3509) and dmeF [Gmet_3071]) or ((Gmet_3507 and Gmet_3508 and Gmet_3509) and fieF [Gmet_0858]) or ((Gmet_1547 and Gmet_1548 and Gmet_1549) and fieF [Gmet_0858]) or ((Gmet_1547 and Gmet_1548 and Gmet_1549) and dmeF [Gmet_3071]) | -
Iron (II) transport via ABC system (GTP) (periplasm) | Fe2+ [periplasm] + GTP [cytosol] + H2O [cytosol] → Fe2+ [cytosol] + GDP [cytosol] + H+ [cytosol] + Phosphate [cytosol] | several | - | feoB [Gmet_2444] | -
Potassium transport in via proton symport (periplasm) | H+ [periplasm] + Potassium [periplasm] → H+ [cytosol] + Potassium [cytosol] | several | - | Gmet_0039 or Gmet_0038 | -
H+/K+ gastric/non-gastric P-ATPase and ABC ATPase (periplasm) | ATP [cytosol] + H2O [cytosol] + Potassium [periplasm] → ADP [cytosol] + H+ [periplasm] + Potassium [cytosol] + Phosphate [cytosol] | several | 3.6.3.10, 3.6.3.12 | kdpA [Gmet_2433] and kdpB [Gmet_2434] and kdpC [Gmet_2435] | -
Nickel transport out via antiport (periplasm) | H+ [periplasm] + Potassium [periplasm] + Nickel [cytosol] → H+ [cytosol] + Potassium [cytosol] + Nickel [periplasm] | several | - | ((Gmet_3507 and Gmet_3508 and Gmet_3509) and dmeF [Gmet_3071]) or ((Gmet_3507 and Gmet_3508 and Gmet_3509) and fieF [Gmet_0858]) or ((Gmet_1547 and Gmet_1548 and Gmet_1549) and fieF [Gmet_0858]) or ((Gmet_1547 and Gmet_1548 and Gmet_1549) and dmeF [Gmet_3071]) | -
Nickel transport via ABC system (uptake, periplasm) | ATP [cytosol] + H2O [cytosol] + Nickel [periplasm] → ADP [cytosol] + H+ [cytosol] + Nickel [cytosol] + Phosphate [cytosol] | several | 3.6.3.24 | nikMN [Gmet_2441] and nikO [Gmet_2439] and nikQ [Gmet_2440] | -
Zinc transport out via antiport (periplasm) | H+ [periplasm] + Potassium [periplasm] + Zinc [cytosol] → H+ [cytosol] + Potassium [cytosol] + Zinc [periplasm] | several | - | ((Gmet_3507 and Gmet_3508 and Gmet_3509) and dmeF [Gmet_3071]) or ((Gmet_3507 and Gmet_3508 and Gmet_3509) and fieF [Gmet_0858]) or ((Gmet_1547 and Gmet_1548 and Gmet_1549) and fieF [Gmet_0858]) or ((Gmet_1547 and Gmet_1548 and Gmet_1549) and dmeF [Gmet_3071]) | -
Zinc (Zn+2) transport via ABC system (periplasm) | ATP [cytosol] + H2O [cytosol] + Zinc [periplasm] → ADP [cytosol] + H+ [cytosol] + Phosphate [cytosol] + Zinc [cytosol] | several | 3.6.3.5 | acdA [Gmet_0491] and Gmet_0493 and Gmet_0492 | -
Copper (Cu+2) ABC transporter (periplasm) | ATP [cytosol] + Copper [cytosol] + H2O [cytosol] → ADP [cytosol] + Copper [periplasm] + H+ [cytosol] + Phosphate [cytosol] | several | 3.6.3.4 | copA [Gmet_2772] | -
Copper transport via ABC system (periplasm) | ATP [cytosol] + Copper [periplasm] + H2O [cytosol] → ADP [cytosol] + Copper [cytosol] + H+ [cytosol] + Phosphate [cytosol] | several | 3.6.3.4 | acdA [Gmet_0491] and Gmet_0493 and Gmet_0492 | -
Chromate transport via ABC system (periplasm) | ATP [cytosol] + Chromate [periplasm] + H2O [cytosol] → ADP [cytosol] + Chromate [cytosol] + H+ [cytosol] + Phosphate [cytosol] | several | - | cysA [Gmet_1903] and cysP [Gmet_1906] and cysU [Gmet_1905] and cysW [Gmet_1904] | -
Chromate transport out via proton antiport (cytoplasm to periplasm) | Chromate [cytosol] + H+ [periplasm] → Chromate [periplasm] + H+ [cytosol] | several | - | Gmet_2731 and Gmet_2732 | -
Formate transport via proton symport (uptake only, periplasm) | Formate [periplasm] + H+ [periplasm] ⇌ Formate [cytosol] + H+ [cytosol] | several | - | - | -
Oxalate:Formate antiporter (periplasm) | Formate [cytosol] + Oxalate [periplasm] ⇌ Formate [periplasm] + Oxalate [cytosol] | several | - | Gmet_2465 | -

Subsystem: Transport, Inner Membrane